Regulon: PhoB regulon
Species: Desulfovibrio piger ATCC 29098
Database: RegPrecise 3
Biological process: Phosphate metabolism
Effector: Inorganic phosphate
Regulator family: OmpR
Regulator locus tag: DESPIG_03037
Regulog: PhoB - Desulfovibrionales
Regulator type: Transcription factor
Regulation mode: activator
Size: 8 genes in 3 operons
Method: comparative genomics reconstruction; positions are relative to the first gene's start codon

Regulated operons:
- DESPIG_00907. Sites: GTGTAACCTACTCGTCAC at -41 (score 4.4); TCGTCACATCATTGACGC at -30 (score 3.8); TTGACGCGAGGTCGTAAC at -19 (score 3.9). Genes: DESPIG_00907: protein of unknown function DUF6 transmembrane.
- pstS-pstC-2-pstA-2. Sites: GTGTGACAGGGCCGTAAA at -149 (score 4.2); GCGTCACATTTTCGTAAC at -93 (score 5.1). Genes: pstS (DESPIG_03036): Phosphate ABC transporter, periplasmic phosphate-binding protein PstS (TC 3.A.1.7.1); pstC-2 (DESPIG_03035): Phosphate transport system permease protein PstC (TC 3.A.1.7.1); pstA-2 (DESPIG_03034): Phosphate transport system permease protein PstA (TC 3.A.1.7.1).
- phoB-DESPIG_03038-pstB-1-DESPIG_03040. Sites: TTGTTACGAAAATGTGAC at -147 (score 4.1); TTTTTACGGCCCTGTCAC at -91 (score 4.1); CTGTCACACAATTGTAAC at -80 (score 5.7). Genes: phoB (DESPIG_03037): phosphate regulon transcriptional regulator PhoB; DESPIG_03038: PAS/PAC sensor signal transduction histidine kinase; pstB-1 (DESPIG_03039): Phosphate transport ATP-binding protein PstB (TC 3.A.1.7.1); DESPIG_03040: Phosphate transport system regulatory protein PhoU.
